Smarcc1 (MGI:MGI:1203524)
GO-CAM causal activity model. Organism: Mus musculus.

Annotated activities:
- Smarcc1 has chromatin binding; input Srebf1 [direct assay: PMID 17074803]
- Smarcc1 acts causally upstream of or within chromosome organization [author statement supported by traceable reference: PMID 11604513]
- Smarcc1 acts causally upstream of or within insulin receptor signaling pathway [direct assay: PMID 17074803]
- Smarcc1 acts causally upstream of or within positive regulation of transcription by RNA polymerase II [genetic interaction: PMID 17074803]
- Smarcc1 acts causally upstream of or within negative regulation of proteasomal ubiquitin-dependent protein catabolic process [mutant phenotype: PMID 22285184]
- Smarcc1 acts causally upstream of or within animal organ morphogenesis [mutant phenotype: PMID 11604513]
- Smarcc1 has protein binding; input Arid1a; occurs in embryo [physical interaction: PMID 16287714]
- Smarcc1 has protein binding; input Smarca4; occurs in embryo [physical interaction: PMID 16287714]
- Smarcc1 has protein binding; input Srebf1 [physical interaction: PMID 17074803]
- Smarcc1 has protein binding; input Smarcb1; occurs in embryo [physical interaction: PMID 16287714]
- Smarcc1 has protein binding; input Smarce1; occurs in embryo [physical interaction: PMID 16287714]
Other statements:
- Smarcc1 (located in intracellular anatomical structure) [direct assay: PMID 11604513]
- Smarcc1 (located in nucleus (part of spermatocyte)) [direct assay: PMID 16787967]
- Smarcc1 (part of SWI/SNF complex (part of embryo)) [direct assay: PMID 16287714]
- Smarcc1 (part of SWI/SNF complex) [direct assay: PMID 23643363]
- Smarcc1 (part of SWI/SNF superfamily-type complex (part of head)) [direct assay: PMID 24335282]
- Smarcc1 (part of SWI/SNF superfamily-type complex (part of heart)) [direct assay: PMID 24335282]
- Smarcc1 (part of SWI/SNF superfamily-type complex (part of trunk)) [direct assay: PMID 24335282]
- Smarcc1 (part of SWI/SNF superfamily-type complex) [direct assay: PMID 12368262]
- Smarcc1 (part of nBAF complex) [direct assay: PMID 23785148]
- Smarcc1 (part of npBAF complex) [direct assay: PMID 23785148]